Organism: Mus musculus

Receptors in cell-cell communication lists:
Tlr4 (Toll-like receptor 4): listed by ConnectomeDB2025, LIANA mouse consensus; PMID 27925208
Lrp1 (Prolow-density lipoprotein receptor-related protein 1): listed by ConnectomeDB2025; PMID 27925208

Ligand: Hspa4
Protein name: Heat shock 70 kDa protein 4